Organism: Homo sapiens

Ligands in cell-cell communication lists:
1. L-Serine: listed by MEBOCOST; metabolite transporter; PMID 33269112

Receptor: SLC1A4
Protein name: Neutral amino acid transporter A